A KEGG ortholog group

Reactions catalysed:
Quinate + NAD+ <=> 3-Dehydroquinate + NADH + H+ (R01872)
Shikimate + NADP+ <=> 3-Dehydroshikimate + NADPH + H+ (R02413)
Quinate + NADP+ <=> 3-Dehydroquinate + NADPH + H+ (R06846)
Shikimate + NAD+ <=> 3-Dehydroshikimate + NADH + H+ (R06847)

Pathways:
Phenylalanine, tyrosine and tryptophan biosynthesis (map00400)
Metabolic pathways (map01100)
Biosynthesis of secondary metabolites (map01110)

Functional classification:
Enzymes > 1. Oxidoreductases > 1.1  Acting on the CH-OH group of donors > 1.1.1  With NAD+ or NADP+ as acceptor > 1.1.1.282  this ortholog [NAD(P)+]

Name of this ortholog: quinate/shikimate dehydrogenase
KEGG ortholog K05887
Symbol: ydiB
EC: 1.1.1.282

Genes in model organisms:
Escherichia coli K-12 MG1655: ydiB

Cross-references:
COG: COG0169
GO: 0033706

References:
Michel G et al. Structures of shikimate dehydrogenase AroE and its Paralog YdiB. A common structural framework for different activities. J Biol Chem 278:19463-72 (2003) doi:10.1074/jbc.M300794200
